An enzyme

## Reaction
N-carbamoyl-L-aspartate + H2O = L-aspartate + CO2 + NH3

## Reactions in KEGG
N-Carbamoyl-L-aspartate + H2O <=> L-Aspartate + CO2 + Ammonia (R00484)

## Substrates
N-carbamoyl-L-aspartate; H2O

## Products
L-aspartate; CO2; NH3

## Pathways
Alanine, aspartate and glutamate metabolism (map00250)
Metabolic pathways (map01100)

The enzyme described above: ureidosuccinase
EC 3.5.1.7
Class: Hydrolases > Acting on carbon-nitrogen bonds, other than peptide bonds > In linear amides
Systematic name: N-carbamoyl-L-aspartate amidohydrolase

## History
EC 3.5.1.7 created 1961

## References
LIEBERMAN I and KORNBERG A. Enzymatic synthesis and breakdown of a pyrimidine, orotic acid. III. Ureidosuccinase. J Biol Chem 212:909-20 (1955) PMID:14353892
